3-methylcytidine
Homo sapiens, Comparative Toxicogenomics Database, MeSH C043208

Effects on cell and tissue processes:
- [METTL8 results in increased mRNA methylation] which results in increased abundance of 3-methylcytidine, in HCT116 Cells (PMID 28655767)
- [METTL8 results in increased mRNA methylation] which results in increased abundance of 3-methylcytidine, in HeLa Cells (PMID 28655767)
- [METTL2B results in increased tRNA methylation] which results in increased abundance of 3-methylcytidine, in HEK293 Cells (PMID 28655767)
